MNXR202737: reaction in the MetaNetX namespace

Reaction: 2-oxoglutarate (MNXM1368744) + 6-sulfo-D-quinovose (MNXM1372426) + O2 (MNXM735438) = 6-dehydro-D-glucose (MNXM1376887) + CO2 (MNXM13) + H(+) (MNXM1) + succinate (MNXM25) + sulfite (MNXM726339)
Mass and charge balanced.

The same reaction in each source database:
- Rhea 77779: 6-sulfo-D-quinovose + 2-oxoglutarate + O2 = 6-dehydro-D-glucose + sulfite + succinate + CO2 + H(+)
